Complex: COPII vesicle coat complex
Organism: Saccharomyces cerevisiae S288C
Complex Portal accession: CPX-2523
Also called: COPII complex; Cytoplasmic coat protein complex II

Mediates formation of the membrane vesicles that export newly synthesised proteins from the endoplasmic reticulum. Upon exchange of GDP for GTP (catalysed by SEC12), SAR1 exposes an N-terminal amphipathic helix that inserts into the outer ER membrane leaflet, promoting curvature. SAR1 recruits SEC23/24 to the membrane to form the inner layer of the COPII coat. SEC24 binds transport cargo while SEC23 interacts with SAR1 and recruits the outer COPII components (SEC13/31) that form a cage around the vesicle by self-assembling into a polyhedron. SEC16 may also be required for proper COPII coat assembly but its role has not been clearly defined.

Properties: The inner and outer proteins each form lattice structures. Both coats may help to reshape the membrane, and the inner-coat and outer-coat lattices move with respect to each other. These flexible properties could allow the coat to assemble on membranes with different shapes and curvatures, forming COPII vesicles with distinct sizes and shapes that can carry a range of cargoes.

Gene Ontology: COPII vesicle coat (GO:0030127); endoplasmic reticulum (GO:0005783); positive regulation of protein exit from endoplasmic reticulum (GO:0070863); positive regulation of ER to Golgi vesicle-mediated transport (GO:1902953)

Components:
1. GTP (CHEBI:15996)
2. SEC23 (Protein transport protein SEC23, UniProt P15303), 1 copy
3. SAR1 (Small COPII coat GTPase SAR1, UniProt P20606)
4. SEC31 (Protein transport protein SEC31, UniProt P38968), 2 copies
5. SEC24 (Protein transport protein SEC24, UniProt P40482)
6. SEC13 (Protein transport protein SEC13, UniProt Q04491), 1 copy

PDB structures: 2pm6, 3mzl, 2pm9, 2pm7, 4bzk, 4bzj, 1M2O, 2QTV, 4BZI, 1M2V
EMDB maps: 2431, 2430, 2428, 2429, 2432
Evidence: biological system reconstruction evidence based on inference from background scientific knowledge used in manual assertion (ECO:0005547)